L-Met-L-Arg-(3-NO2)-L-Tyr-L-Leu-L-His + 4 H2O + H(+) = 3-nitro-L-tyrosine + L-histidine + L-leucine + L-arginine + L-methionine
Rhea reaction RHEA:86151

Participants:
- L-Met-L-Arg-(3-NO2)-L-Tyr-L-Leu-L-His [Met-Arg-(3-NO2)-Tyr-Leu-His zwitterion]: CHEBI:235418; formula C32H49N11O9S, charge 0; SMILES CSCC[C@H]([NH3+])C(=O)N[C@@H](CCCNC(N)=[NH2+])C(=O)N[C@@H](Cc1ccc([O-])c([N+](=O)[O-])c1)C(=O)N[C@@H](CC(C)C)C(=O)N[C@@H](Cc1c[nH]cn1)C(=O)[O-]
- H(+) [hydron]: CHEBI:15378; formula H, charge 1; SMILES [H+]
- 4 x H2O [water]: CHEBI:15377; formula H2O, charge 0; SMILES O
- 3-nitro-L-tyrosine [3-nitro-L-tyrosine zwitterion]: CHEBI:232064; formula C9H10N2O5, charge 0; SMILES [NH3+][C@@H](Cc1ccc(O)c([N+](=O)[O-])c1)C(=O)[O-]
- L-histidine [L-histidine zwitterion]: CHEBI:57595; formula C6H9N3O2, charge 0; SMILES [NH3+][C@@H](Cc1c[nH]cn1)C(=O)[O-]
- L-leucine [L-leucine zwitterion]: CHEBI:57427; formula C6H13NO2, charge 0; SMILES CC(C)C[C@H]([NH3+])C(=O)[O-]
- L-arginine [L-argininium(1+)]: CHEBI:32682; formula C6H15N4O2, charge 1; SMILES NC(=[NH2+])NCCC[C@H]([NH3+])C(=O)[O-]
- L-methionine [L-methionine zwitterion]: CHEBI:57844; formula C5H11NO2S, charge 0; SMILES CSCC[C@H]([NH3+])C(=O)[O-]
Reaction SMILES (left to right): CSCC[C@H]([NH3+])C(=O)N[C@@H](CCCNC(N)=[NH2+])C(=O)N[C@@H](CC1=CC([N+](=O)[O-])=C([O-])C=C1)C(=O)N[C@@H](CC(C)C)C(=O)N[C@@H](CC1=CNC=N1)C(=O)[O-].[H]O[H].[H]O[H].[H]O[H].[H]O[H].[H+]>>[NH3+][C@@H](CC1=CC([N+](=O)[O-])=C(O)C=C1)C(=O)[O-].[NH3+][C@@H](CC1=CNC=N1)C(=O)[O-].CC(C)C[C@H]([NH3+])C(=O)[O-].NC(=[NH2+])NCCC[C@H]([NH3+])C(=O)[O-].CSCC[C@H]([NH3+])C(=O)[O-]
Status: approved, chemically balanced.
Comment: Published in: Padva, L., Zimmer, L., Gullick, J., Zhao, Y., Sasi, V.M., Schittenhelm, R.B., Jackson, C.J., Cryle, M.J. and Crusemann, M. (2025) Ribosomal pentapeptide nitration for non-ribosomal peptide antibiotic precursor biosynthesis. Chem. 11: 102438. DOI: 10.1016/j.chempr.2025.102438

Enzymes curated in Swiss-Prot (1 proteins, 1 organisms):
- Streptomyces atratus: rufB, Aminopeptidase RufB (A0A224AUB0; physiological direction left-to-right; experimental)

Literature: PMID:40568218
